MNXR157003: Phenylethyl alcohol exchange

Reaction: Phenylethyl alcohol (MNXM1093929) [side 1] = Phenylethyl alcohol (MNXM1093929) [side 2]
Mass and charge balanced. Transport between compartments.

The same reaction in each source database:
- BiGG EX_pea_e (Phenylethyl alcohol exchange): Phenylethyl alcohol [model boundary] = Phenylethyl alcohol [extracellular]
- BiGG PEALtex (Phenylethanol transport difusion): Phenylethyl alcohol [periplasm] = Phenylethyl alcohol [extracellular]
- BiGG PEAt (Phenylethylalcohol transport): Phenylethyl alcohol [extracellular] = Phenylethyl alcohol [cytosol]
